BT474 Breast Cell Line Short-term ErbB Network (SBML model, repository sybila/biodivine-boolean-models)

Publication: PMID 24970389

Background Despite promising progress in targeted breast cancer therapy, drug resistance remains challenging. The monoclonal antibody drugs trastuzumab and pertuzumab as well as the small molecule inhibitor erlotinib were designed to prevent ErbB-2 and ErbB-1 receptor induced deregulated protein signalling, contributing to tumour progression. The oncogenic potential of ErbB receptors unfolds in case of overexpression or mutations. Dimerisation with other receptors allows to bypass pathway blockades. Our intention is to reconstruct the ErbB network to reveal resistance mechanisms. We used longitudinal proteomic data of ErbB receptors and downstream targets in the ErbB-2 amplified breast cancer cell lines BT474, SKBR3 and HCC1954 treated with erlotinib, trastuzumab or pertuzumab, alone or combined, up to 60 minutes and 30 hours, respectively. In a Boolean modelling approach, signalling networks were reconstructed based on these data in a cell line and time course specific manner, including prior literature knowledge. Finally, we simulated network response to inhibitor combinations to detect signalling nodes reflecting growth inhibition. Results The networks pointed to cell line specific activation patterns of the MAPK and PI3K pathway. In BT474, the PI3K signal route was favoured, while in SKBR3, novel edges highlighted MAPK signalling. In HCC1954, the inferred edges stimulated both pathways. For example, we uncovered feedback loops amplifying PI3K signalling, in line with the known trastuzumab resistance of this cell line. In the perturbation simulations on the short-term networks, we analysed ERK1/2, AKT and p70S6K. The results indicated a pathway specific drug response, driven by the type of growth factor stimulus. HCC1954 revealed an edgetic type of PIK3CA-mutation, contributing to trastuzumab inefficacy. Drug impact on the AKT and ERK1/2 signalling axes is mirrored by effects on RB and RPS6, relating to phenotypic events like cell growth or proliferation. Therefore, we additionally analysed RB and RPS6 in the long-term networks. Conclusions We derived protein interaction models for three breast cancer cell lines. Changes compared to the common reference network hint towards individual characteristics and potential drug resistance mechanisms. Simulation of perturbations were consistent with the experimental data, confirming our combined reverse and forward engineering approach as valuable for drug discovery and personalised medicine.

Compartments: extracellular; cytosol

Species
- erlotinib: symbol S_4; in extracellular; fixed. Drug erlotinib
- EGF: symbol S_12; in extracellular; fixed. Epidermal growth factor UniProt ID: P01133 Gene Name: EGF Gene ID: 1950
- pertuzumab: symbol S_13; in extracellular; fixed. Drug pertuzumab
- HRG: symbol S_14; in extracellular; fixed
- trastuzumab: symbol S_16; in extracellular; fixed. Drug trastuzumab
- mTOR: symbol S_1; in cytosol; initial 0; levels 0-1. Mammalian target of rapamycin UniProt ID: P42345 Gene Name: MTOR Gene ID: 2475
- ERBB2: symbol S_2; in cytosol; initial 0; levels 0-1. v-erb-b2 erythroblastic leukemia viral oncogene homolog 2, neuro/glioblastoma derived oncogene homolog (avian)
- PKCa: symbol S_3; in cytosol; initial 0; levels 0-1. Protein Kinase C, alpha UniProt ID: P17252
- PLCg: symbol S_5; in cytosol; initial 0; levels 0-1. PLCG1 = phospholipase C, gamma 1 UniProt ID: P19174
- p70S6K: symbol S_6; in cytosol; initial 0; levels 0-1. Ribosomal protein S6 kinase, 70kDa, polypeptide 1 UniProt ID: P23443
- ERBB3: symbol S_7; in cytosol; initial 0; levels 0-1. v-erb-b2 erythroblastic leukemia viral oncogene homolog 3 (avian) Receptor tyrosine-protein kinase erbB-3
- AKT: symbol S_8; in cytosol; initial 0; levels 0-1. v-akt murine thymoma viral oncogene homolog 1 [Homo sap
- ERBB1: symbol S_9; in cytosol; initial 0; levels 0-1. Epidermal growth factor receptor
- PDK1: symbol S_10; in cytosol; initial 0; levels 0-1. PDK1 = pyruvate dehydrogenase kinase, isozyme 1 UniProt ID: O15530 Gene Name: PDK1
- MEK1_2: symbol S_11; in cytosol; initial 0; levels 0-1. MAP2K1 = mitogen-activated protein kinase kinase 1 UniProt ID: Q02750 Gene Name: MAP2K1 Gene ID: 5604 MAP2K2 = mitogen-activated protein kinase kinase 2
- ERK1_2: symbol S_15; in cytosol; initial 0; levels 0-1. Mitogen-activated protein kinase 3 (ERK1) UniProt ID: P27361 Gene Name: MAPK1 Gene ID: 55

Logical rules
- mTOR: level 1 if S_13 = 1 or S_1 = 1 or S_8 = 1; otherwise 0
   inputs: AKT (activates), pertuzumab (activates), mTOR (activates)
   mtor positively regulates itself [1]. AKT positively regulates mtor [1, 2]. pertuzumab positively regulates mtor [1].
- ERBB2: level 1 if S_12 = 1 and not (S_16 = 1 or S_13 = 1 or S_4 = 1) or S_2 = 1 and not (S_16 = 1 or S_13 = 1 or S_4 = 1) or S_7 = 1 and not (S_16 = 1 or S_13 = 1 or S_4 = 1); otherwise 0
   inputs: trastuzumab (inhibits), pertuzumab (inhibits), ERBB3 (activates), EGF (activates), ERBB2 (activates), erlotinib (inhibits)
   ERBB2 positively self-regulates [1]. EGF activates ERBB2 [1]. ERBB3 activates ERBB2 [1]. The drug erlotinib inhibits ErbB2 [1, 2, 3]. The drug pertuzumab inhibits ErbB2 [1, 4]. The drug trastuzumab inhibits ErbB2 [1, 4].
- PKCa: level 1 if S_5 = 1 or S_3 = 1; otherwise 0
   inputs: PLCg (activates), PKCa (activates)
   PKCa activates itself [1]. PLCg activates PKCa [1, 2].
- PLCg: level 1 if S_7 = 1 or S_5 = 1 or S_2 = 1 or S_9 = 1 or S_12 = 1; otherwise 0
   inputs: ERBB1 (activates), ERBB3 (activates), PLCg (activates), EGF (activates), ERBB2 (activates)
   PLCgamma activates itself [1]. EGF activates PLCgamma [1]. ERBB1 activates PLCg [1, 2, 3]. ERBB2 activates PLCg [1, 4]. ERBB3 activates PLCg [1, 2, 5, 6, 7, 8].
- p70S6K: level 1 if S_8 = 1 or S_6 = 1 or S_15 = 1 or S_1 = 1; otherwise 0
   inputs: AKT (activates), ERK1_2 (activates), mTOR (activates), p70S6K (activates)
   p70S6K activates itself [1]. AKT activates p70S6K [1, 2]. ERK1_2 activates p70S6K [1, 3]. mTOR activates p70S6K [1, 4].
- ERBB3: level 1 if S_7 = 1 and not (S_4 = 1 or S_13 = 1 or S_13 = 1) or S_14 = 1 and not (S_4 = 1 or S_13 = 1 or S_13 = 1); otherwise 0
   inputs: pertuzumab (inhibits), ERBB3 (activates), erlotinib (inhibits), HRG (activates)
   ERBB3 positvely self-regulates [1]. HRG activates ERBB3 [1, 4]. The drug erlotinib inhibits ERBB3 [1, 2, 3]. The drug pertuzumab inhibits ERBB3 [1, 2, 5].
- AKT: level 1 if S_8 = 1 or S_7 = 1 or S_10 = 1 or S_1 = 1; otherwise 0
   inputs: AKT (activates), PDK1 (activates), ERBB3 (activates), mTOR (activates)
   AKT activates itself [1].  mTOR activates AKT [1, 6]. PDK1 activates AKT [1
- ERBB1: level 1 if S_9 = 1 and not (S_13 = 1 or S_4 = 1) or S_12 = 1 and not (S_13 = 1 or S_4 = 1) or S_5 = 1 and not (S_13 = 1 or S_4 = 1); otherwise 0
   inputs: ERBB1 (activates), pertuzumab (inhibits), PLCg (activates), EGF (activates), erlotinib (inhibits)
   ERBB1 positively regulates itself [1]. EGF positively regulates ERBB1 [1, 2, 3, 4]. PLCg activates ERBB1 [1, 7]. Erlotinib inhibits ERBB1 [1, 5]. Pertuzumab inhibits ERBB1 [1, 3, 6]
- PDK1: level 1 if S_9 = 1 or S_11 = 1 or S_7 = 1 or S_2 = 1 or S_10 = 1; otherwise 0
   inputs: PDK1 (activates), ERBB1 (activates), ERBB3 (activates), MEK1_2 (activates), ERBB2 (activates)
   MEK1_2 activates PDK1 [1]. PDK1 activates PDK1 [1]. ERBB1 activates PDK1 [1, 2, 3, 4, 5]. ERBB2 activates PDK1 [1, 2, 3, 6]. ERBB3 activates PDK1 [1, 3, 5, 7].
- MEK1_2: level 1 if S_9 = 1 or S_7 = 1 or S_2 = 1 or S_11 = 1; otherwise 0
   inputs: ERBB1 (activates), ERBB3 (activates), MEK1_2 (activates), ERBB2 (activates)
   MEK1_2 positively regulates itself [1]. ERBB1 activates MEK1_2 [1, 2, 3, 4]. ERBB2 activates MEK1_2 [1, 3, 4]. ERBB3activates MEK1_2 [1, 3, 5].
- ERK1_2: level 1 if S_15 = 1 or S_12 = 1 or S_13 = 1 or S_11 = 1; otherwise 0
   inputs: pertuzumab (activates), ERK1_2 (activates), EGF (activates), MEK1_2 (activates)
   ERK1_2 activates itself [1]. EGF activates ERK1_2 [1]. MEK1_2 activates ERK1_2 [1, 2]. Pertuzumab activates ERK1_2 [1].